a ganglioside GT1balpha  (d18:1(4E)) + CMP-N-acetyl-beta-neuraminate = a ganglioside GQ1balpha (d18:1(4E)) + CMP + H(+)
Rhea reaction RHEA:79923

Participants:
- a ganglioside GT1balpha  (d18:1(4E)) [β-D-galactosyl-(1→3)-[N-acetyl-α-neuraminosyl-(2→6)]-N-acetyl-β-galactosaminyl-(1→4)-[N-acetyl-α-neuraminosyl-(2→8)-N-acetyl-α-neuraminosyl-(2→3)]-β-D-galactosyl-(1→4)-β-D-glucosyl-(1↔1')-ceramide(d18:1(4E))(3−)]: CHEBI:142070; formula C78H127N5O47R, charge -3; SMILES *C(=O)N[C@@H](CO[C@@H]1O[C@H](CO)[C@@H](O[C@@H]2O[C@H](CO)[C@H](O[C@@H]3O[C@H](CO[C@]4(C(=O)[O-])C[C@H](O)[C@@H](NC(C)=O)[C@H]([C@H](O)[C@H](O)CO)O4)[C@H](O)[C@H](O[C@@H]4O[C@H](CO)[C@H](O)[C@H](O)[C@H]4O)[C@H]3NC(C)=O)[C@H](O[C@]3(C(=O)[O-])C[C@H](O)[C@@H](NC(C)=O)[C@H]([C@H](O)[C@@H](CO)O[C@]4(C(=O)[O-])C[C@H](O)[C@@H](NC(C)=O)[C@H]([C@H](O)[C@H](O)CO)O4)O3)[C@H]2O)[C@H](O)[C@H]1O)[C@H](O)/C=C/CCCCCCCCCCCCC
- CMP-N-acetyl-beta-neuraminate [CMP-N-acetyl-β-neuraminate(2−)]: CHEBI:57812; formula C20H29N4O16P, charge -2; SMILES CC(=O)N[C@H]1[C@H]([C@H](O)[C@H](O)CO)O[C@](OP(=O)([O-])OC[C@H]2O[C@@H](n3ccc(N)nc3=O)[C@H](O)[C@@H]2O)(C(=O)[O-])C[C@@H]1O
- a ganglioside GQ1balpha (d18:1(4E)) [α-Neu5Ac-(2→3)-β-D-Gal-(1→3)-[α-Neu5Ac-(2→6)]-β-D-GalNAc-(1→4)-[α-Neu5Ac-(2→8)-α-Neu5Ac-(2→3)]-β-D-Gal-(1→4)-β-D-Glc-(1↔1')-Cer(4−)]: CHEBI:78572; formula C89H143N6O55R, charge -4; SMILES *C(=O)N[C@@H](CO[C@@H]1O[C@H](CO)[C@@H](O[C@@H]2O[C@H](CO)[C@H](O[C@@H]3O[C@H](CO[C@]4(C(=O)[O-])C[C@H](O)[C@@H](NC(C)=O)[C@H]([C@H](O)[C@H](O)CO)O4)[C@H](O)[C@H](O[C@@H]4O[C@H](CO)[C@H](O)[C@H](O[C@]5(C(=O)[O-])C[C@H](O)[C@@H](NC(C)=O)[C@H]([C@H](O)[C@H](O)CO)O5)[C@H]4O)[C@H]3NC(C)=O)[C@H](O[C@]3(C(=O)[O-])C[C@H](O)[C@@H](NC(C)=O)[C@H]([C@H](O)[C@@H](CO)O[C@]4(C(=O)[O-])C[C@H](O)[C@@H](NC(C)=O)[C@H]([C@H](O)[C@H](O)CO)O4)O3)[C@H]2O)[C@H](O)[C@H]1O)[C@H](O)/C=C/CCCCCCCCCCCCC
- CMP [cytidine 5'-monophosphate(2−)]: CHEBI:60377; formula C9H12N3O8P, charge -2; SMILES Nc1ccn([C@@H]2O[C@H](COP(=O)([O-])[O-])[C@@H](O)[C@H]2O)c(=O)n1
- H(+) [hydron]: CHEBI:15378; formula H, charge 1; SMILES [H+]
Reaction SMILES (left to right): *C(=O)N[C@@H](CO[C@@H]1O[C@H](CO)[C@@H](O[C@@H]2O[C@H](CO)[C@H](O[C@@H]3O[C@H](CO[C@]4(C(=O)[O-])C[C@H](O)[C@@H](NC(C)=O)[C@]([H])([C@H](O)[C@H](O)CO)O4)[C@H](O)[C@H](O[C@@H]4O[C@H](CO)[C@H](O)[C@H](O)[C@H]4O)[C@H]3NC(C)=O)[C@H](O[C@]3(C(=O)[O-])C[C@H](O)[C@@H](NC(C)=O)[C@]([H])([C@H](O)[C@@H](CO)O[C@]4(C(=O)[O-])C[C@H](O)[C@@H](NC(C)=O)[C@]([H])([C@H](O)[C@H](O)CO)O4)O3)[C@H]2O)[C@H](O)[C@H]1O)[C@H](O)/C=C/CCCCCCCCCCCCC.[H][C@@]1([C@H](O)[C@H](O)CO)O[C@](OP(=O)([O-])OC[C@H]2O[C@@H](N3C=CC(N)=NC3=O)[C@H](O)[C@@H]2O)(C(=O)[O-])C[C@H](O)[C@H]1NC(C)=O>>*C(=O)N[C@@H](CO[C@@H]1O[C@H](CO)[C@@H](O[C@@H]2O[C@H](CO)[C@H](O[C@@H]3O[C@H](CO[C@]4(C(=O)[O-])C[C@H](O)[C@@H](NC(C)=O)[C@]([H])([C@H](O)[C@H](O)CO)O4)[C@H](O)[C@H](O[C@@H]4O[C@H](CO)[C@H](O)[C@H](O[C@]5(C(=O)[O-])C[C@H](O)[C@@H](NC(C)=O)[C@]([H])([C@H](O)[C@H](O)CO)O5)[C@H]4O)[C@H]3NC(C)=O)[C@H](O[C@]3(C(=O)[O-])C[C@H](O)[C@@H](NC(C)=O)[C@]([H])([C@H](O)[C@@H](CO)O[C@]4(C(=O)[O-])C[C@H](O)[C@@H](NC(C)=O)[C@]([H])([C@H](O)[C@H](O)CO)O4)O3)[C@H]2O)[C@H](O)[C@H]1O)[C@H](O)/C=C/CCCCCCCCCCCCC.NC1=NC(=O)N([C@@H]2O[C@H](COP(=O)([O-])[O-])[C@@H](O)[C@H]2O)C=C1.[H+]
Status: preliminary, chemically balanced.
Comment: child reaction of RHEA:79667, where the sphingoid base is represented by sphingosine (d18:1(4E)) which is the most prevalent sphingoid base in human
Specific form of: a ganglioside GT1balpha + CMP-N-acetyl-beta-neuraminate = a ganglioside GQ1b alpha + CMP + H(+) (RHEA:79667)
